# SEC22 vesicle trafficking protein A/C
KEGG ortholog K08520
Symbol: SEC22A_C

[Functional classification]
* KEGG Orthology (KO) > Brite Hierarchies > Protein families: genetic information processing > Membrane trafficking
* Membrane trafficking > SNARE > VAMP, Ykt6, Sec22 (R) > Putative SNAREs

[Genes in model organisms]
* Homo sapiens (human): SEC22A, SEC22C
* Mus musculus (house mouse): Sec22c, Sec22a
* Rattus norvegicus (rat): Sec22a, Sec22c
* Danio rerio (zebrafish): sec22a, sec22c

[References]
* Tang BL et al. Hsec22c: a homolog of yeast Sec22p and mammalian rsec22a and msec22b/ERS-24. Biochem Biophys Res Commun 243:885-91 (1998) PMID:9501016
